Organism: Pseudomonas aeruginosa PAO1
General function: Involved in nucleotide binding
Specific function: With YjeK might be involved in the post-translational modification of elongation factor P (EF-P)

Gene Ontology
Component: cell part; cytoplasm; intracellular part
Function: adenyl nucleotide binding; adenyl ribonucleotide binding; aminoacyl-tRNA ligase activity; ATP binding; binding; catalytic activity; ligase activity; ligase activity, forming aminoacyl-tRNA and related compounds; ligase activity, forming carbon-oxygen bonds; lysine-tRNA ligase activity; nucleoside binding; nucleotide binding; purine nucleoside binding
Process: biosynthetic process; cellular macromolecule biosynthetic process; cellular macromolecule metabolic process; lysyl-tRNA aminoacylation; macromolecule biosynthetic process; macromolecule metabolic process; metabolic process; ncRNA metabolic process; RNA metabolic process; translation; tRNA aminoacylation; tRNA aminoacylation for protein translation; tRNA metabolic process

Protein: Uncharacterized protein YjeA (poxA, PA5513)